# protodioscin 26-O-beta-D-glucosidase
KEGG ortholog K20834
Symbol: F26G
EC: 3.2.1.186

Functional classification
  KEGG Orthology (KO) > Not Included in Pathway or Brite > Unclassified: metabolism > Enzymes with EC numbers
  Enzymes > 3. Hydrolases > 3.2  Glycosylases > 3.2.1  Glycosidases, i.e. enzymes that hydrolyse O- and S-glycosyl compounds > 3.2.1.186  protodioscin 26-O-beta-D-glucosidase

Cross-references
  CAZy: GH1

References
  Inoue K et al. Molecular cloning and bacterial expression of a cDNA encoding furostanol glycoside 26-O-beta-glucosidase of Costus speciosus. FEBS Lett 389:273-7 (1996) PMID:8766714
